The Modifier of Hyperactive ACD6 (MHA1) Family (TC 8.A.234)
===========================================================

Transporter Classification Database family. Class 8: Accessory Factors Involved in Transport; subclass 8.A: Auxiliary transport proteins. 5 transport systems.

8.A.234.1.1  The modifier of ACD6 putative ion channel (TC# 9.A..43.1.14), MHA1, that regulates immunity in A. thaliana (see family description) (Chen et al. 2023).
  Example: MHA1 of Arabidopsis thaliana
  Protein: Q8LC31 - Modifier of hyperactive ACD6 1 - Arabidopsis thaliana (Mouse-ear cress)

8.A.234.1.2  Homolog of MHA1 (possibly MHA1L) of 72 aas
  Example: MHA1L of Arabidopsis thaliana
  Protein: AAO42900.1 - At1g11740 - Arabidopsis thaliana

8.A.234.1.3  Homolog of MHA1 as an C-terminal domain of a much larger protein of 644 aas and possibly several TMSs. The C-terminal domain is 67% identical to MNA1.
  Example: Homolog of MHA1 in Arabidopsis thaliana
  Protein: NP_172639.2 - ankyrin repeat family protein - Arabidopsis thaliana - 1 TMS

8.A.234.1.4  Uncharacterized protein of 91 aas.
  Example: UP of Asparagus officinalis (garden asparagus)
  Protein: XP_020256779.1 - uncharacterized protein LOC109833499 - Asparagus officinalis

8.A.234.1.5  Uncharacterized protein of 151 aas and 1 or 2 TMSs in the N-terminal half of the protein which is not homologous to other members of this family in TCDB.
  Example: UP of Olea europaea subsp. europaea
  Protein: CAA2968832.1 - Hypothetical predicted protein - Olea europaea subsp. europaea - 1 TMS